(-)threo-iso(homo)2citrate (cpd15908) in ModelSEED biochemistry

formula C8H9O7, charge -3, mass 217.0; SMILES O=C([O-])CCC[C@H](C(=O)[O-])[C@@H](O)C(=O)[O-]; InChIKey KVEBLTAWTCBJNF-UJURSFKZSA-K

Synonyms: (-)-threo-1-Hydroxy-1,2,5-pentanetricarboxylic acid; (-)-threo-1-hydroxy-1,2,5-pentane-tricarboxylate(3-); (-)-threo-Iso(homo)2-citrate; (-)threo-1-hydroxy-1,2,5-pentane-tricarboxylate; (-)threo-1-hydroxy-1,2,5-pentane-tricarboxylic acid; (1R,2S)-1-hydroxypentane-1,2,5-tricarboxylate; (1R,2S)-1-hydroxypentane-1,2,5-tricarboxylate(3-); (2R,3S)-iso(homo)2citrate

KEGG C16597; MetaCyc CPD-285; ChEBI 72722; BiGG tih2cit

Formed in:
- H2O + cis-(homo)2aconitate <=> (-)threo-iso(homo)2citrate (rxn10468, EC 4.2.1.114)
- (R)-(homo)2citrate <=> (-)threo-iso(homo)2citrate (rxn40204)
Consumed in:
- NAD + (-)threo-iso(homo)2citrate <=> NADH + CO2 + 2-oxoheptanedioic acid (rxn10610)
- NAD + (-)threo-iso(homo)2citrate <=> NADH + CO2 + 2-Oxopimelate (rxn39886)